CDP-diacylglycerol biosynthesis I

Organism: Homo sapiens
Source: HumanCyc (Pathway Commons 12) PWY-5667

General Background Phospholipids are important membrane components. Most of the phospholipids belong to the category of phosphoglycerides. The simplest phosphoglycerides, which are known as phosphatidates, are composed of a glycerol molecule attached to two fatty acids and one phosphate group. The carboxyl group of each fatty acid is esterified to the hydroxyl groups on carbon-1 and carbon-2 of the glycerol molecule, while the phosphate group is attached to carbon-3 by an ester link. Phosphatidates are precursors for many phosphoglycerides including phosphatidylinositols, an L-1-phosphatidylserine, l-1-phosphatidyl-ethanolamine, and cardiolipin. As part of the synthesis of phosphoglycerides, either the phosphatidate or the modifying compound need to be activated by CTP. In some cases, the modifying compound is activated, as in the case of choline and ethanolamine, which form CDP-choline and CDP-ethanolamine, respectively. However, in the case of other compounds, such as ser and myo-inositol, the phosphatidate is activated first, forming cdpdiacylglycerol, which then reacts with the modifying compound to form the phosphoglyceride. About This Pathway This pathway describes the biosynthesis of cdpdiacylglycerol. In this pathway the production of the intermediate acyl-sn-glycerol-3p is catalyzed by the membrane-bound enzyme glycerol-3-p-acyltransfer-monomer.

Steps in order:

Step 1. dihydroxyacetone phosphate + NAD(P)H + H+ → sn-glycerol-3-phosphate + NAD(P)+
Equation: NAD(P)H + H+ + dihydroxyacetone phosphate => sn-glycerol-3-phosphate + NAD(P)+
Compartment: cytosol
Catalyst: GPD-M (GPD2) | glycerol 3 phosphate dehydrogenase mitochondrial precursor (EC 1.1.1.94)
Leads to: step 2

Step 2. a long-chain acyl-CoA + sn-glycerol-3-phosphate → a 1-acyl-sn-glycerol-3-phosphate + coenzyme A
Equation: sn-glycerol-3-phosphate + a long-chain acyl-CoA => coenzyme A + a 1-acyl-sn-glycerol-3-phosphate
Compartment: cytosol
Catalyst: GPAT3 | mitochondrial glycerol 3-phosphate acyltransferase (GPAM) | GPAT4 | GPAT-2 (GPAT2) | GPAT (HS15014-MONOMER) | GPAT (HS14692-MONOMER) | GPAT (GPAM) [mitochondrion] (EC 2.3.1.15)
Where:
  a long-chain acyl-CoA = long-chain fatty acyl-CoA
  a 1-acyl-sn-glycerol-3-phosphate = 1-acyl-sn-glycerol 3-phosphate
Leads to: step 3

Step 3. a 1-acyl-sn-glycerol-3-phosphate + a long-chain acyl-CoA → a 1,2-diacyl-sn-glycerol-3-phosphate + coenzyme A
Equation: a long-chain acyl-CoA + a 1-acyl-sn-glycerol-3-phosphate => a 1,2-diacyl-sn-glycerol-3-phosphate + coenzyme A
Compartment: cytosol
Catalyst: LPAAT (MBOAT2) | 1-acyl-sn-glycerol-3-phosphate acyltransferase beta (AGPAT2) [membrane] | 1-acyl-sn-glycerol-3-phosphate acyltransferase epsilon (AGPAT5) [membrane] | Lysocardiolipin acyltransferase 1 (LCLAT1) | 1-acyl-sn-glycerol-3-phosphate acyltransferase alpha (AGPAT1) [endoplasmic reticulum membrane] | 1-acyl-sn-glycerol-3-phosphate acyltransferase gamma (AGPAT3) | LPSAT (MBOAT1) | LPCAT (LPCAT3) | LPIAT (MBOAT7) | 1-acyl-sn-glycerol-3-phosphate acyltransferase delta (AGPAT4) | Lysophosphatidylcholine acyltransferase 4 (LPCAT4) | 1-acylglycerol-3-phosphate O-acyltransferase ABHD5 (EC 2.3.1.51)
Where:
  a 1,2-diacyl-sn-glycerol-3-phosphate = phosphatidic acid
Leads to: step 4

Step 4. CTP + a 1,2-diacyl-sn-glycerol-3-phosphate + H+ → a CDP-diacylglycerol + diphosphate
Equation: CTP + a 1,2-diacyl-sn-glycerol-3-phosphate + H+ => diphosphate + a CDP-diacylglycerol
Compartment: cytosol
Catalyst: CDS 2 (CDS2) [mitochondrial inner membrane] | CDS 1 (CDS1) [membrane] (EC 2.7.7.41)
Where:
  a CDP-diacylglycerol = CDP-diacylglycerol
References, PMID: 9889000, 9115637

Members (22): ABHD5, AGPAT1, AGPAT2, AGPAT3, AGPAT4, AGPAT5, CDS1, CDS2, GPAM, GPAT2, GPAT3, GPAT4, GPD2, HS14692-MONOMER, HS15014-MONOMER, LCLAT1, LPCAT3, LPCAT4, MBOAT1, MBOAT2, MBOAT7, glycerol 3 phosphate dehydrogenase mitochondrial precursor